Doxorubicin biosynthetic gene cluster (DoBISCUIT) (part 3 of 3)

Organism: Streptomyces peucetius subsp. caesius; strain ATCC 29050 (=NBRC 100596)

- dpsA (Adria_00270, L35560 27248-28507, +): polyketide synthase beta-ketoacyl synthase subunit. type II PKS; 1.1 PKS
  note: protein A
  domain order (lower case is inactive): KS
  PMID 7828855: Characterization of the Streptomyces peucetius ATCC 29050 genes encoding doxorubicin polyketide synthase. (Gene. , 1994) Curator's comment: daunorubicin (DNR)-doxorubicin (DXR) PKSを含む領域9ORFsの同定論文。 dpsA: 3-oxoacyl:ACP synthase 配列解析のみ。 Related Reference ACC Q55223 NITE Dauno_00160 PmId PMID 9098068: Minimal Streptomyces sp. strain C5 daunorubicin polyketide biosynthesis genes required for aklanonic acid biosynthesis. (J Bacteriol. , 1997) Curator's comment: Blast 2nd, id95%, 0.0 Streptomyces sp.(Strain C5)_dauA Polyketide synthase daunorubicin (DNR), doxorubicin (DXR)の前駆体であるaklanonic acidを異種性ホストで産生するために必要な最小遺伝子は、dpsG (ACP), dauI (regulatory activator), dpsA (KS alpha), dpsB (KS beta), dpsF (aromatase), dpsE (polyketide reductase), and dauG (putative deoxyaklanonic acid oxygenase)であるということを実証している。 dpsA(KS alpha)がこのentryに相当。
- dpsB (Adria_00280, L35560 28513-29790, +): polyketide synthase chain length factor subunit. type II PKS; 1.1 PKS
  note: protein B
  domain order (lower case is inactive): CLF
  PMID 7828855: Characterization of the Streptomyces peucetius ATCC 29050 genes encoding doxorubicin polyketide synthase. (Gene. , 1994) Curator's comment: daunorubicin (DNR)-doxorubicin (DXR) PKSを含む領域9ORFsの同定論文。 dpsB: 3-oxoacyl:ACP synthase dpsB geneでのin-frame deletionはDXRとその生合成経路で知られた中間体の産生欠損をもたらす。
- dpsC (Adria_00290, L35560 29787-30848, +): polyketide synthase beta-ketoacyl synthase subunit. propionyl-CoA dependent type II PKS; 1.1 PKS
  note: protein C
  domain order (lower case is inactive): KS
  PMID 7828855: Characterization of the Streptomyces peucetius ATCC 29050 genes encoding doxorubicin polyketide synthase. (Gene. , 1994) PMID 10419974: The Streptomyces peucetius dpsC gene determines the choice of starter unit in biosynthesis of the daunorubicin polyketide. (J Bacteriol. , 1999) PMID 10423255: Purification and properties of the Streptomyces peucetius DpsC beta-ketoacyl:acyl carrier protein synthase III that specifies the propionate-starter unit for type II polyketide biosynthesis. (Biochemistry. , 1999) Curator's comment: [PMID: 7828855](1994) daunorubicin (DNR)-doxorubicin (DXR) PKSを含む領域9ORFsの同定論文。 dpsC: 3-oxoacyl:ACP synthase 配列解析のみ。 --- [PMID: 10419974](1999) dpsCDを含まないとstarter unitがacetateの化合物しかできない。 DnrG and DpsABEFG + purified DpsCで、starterがpropionyl-CoAのUMW5を産生できる。 DpsDに関しては、内在性の酵素が代替している可能性あり。 DpsCは、aklanonic acidの最初の5C unitを合成するために、DpsG and DpsDと、またはDpsG, DpsD, and DpsABと一緒にKS IIIとして機能するかもしれないとref2で実証されている。 ↓そのref2 --- [PMID: 10423255](1999) abstract 精製されたDpsCは基質としてpropionyl-CoAを使用すること、Ser-118でpropionateによってacylateされることがわかった。 基質特異性は高く、propionyl-CoAのみを利用し、malonyl-CoA, 2-methylmalonyl-CoA or acetyl-CoAを使用しない。 DpsCは、propionyl-CoAとmalonyl-ACPの縮合を触媒することでKAS III活性を示す。 ACPへのpropionateの移動においてacyltransferseとしても機能する。 Related Reference ACC Q55225 NITE Dauno_00180 PmId PMID 11162232: The product of dpsC confers starter unit fidelity upon the daunorubicin polyketide synthase of Streptomyces sp. strain C5. (Metab Eng. , 2001) Curator's comment: Blast 2nd, id86%, 1e-
- dpsD (Adria_00300, L35560 30859-31872, +): putative acyl-ACP thioesterase. type II thioesterase non-acetate starter unit; 1.4 Other
  note: protein D; putative
  PMID 7828855: Characterization of the Streptomyces peucetius ATCC 29050 genes encoding doxorubicin polyketide synthase. (Gene. , 1994) PMID 10419974: The Streptomyces peucetius dpsC gene determines the choice of starter unit in biosynthesis of the daunorubicin polyketide. (J Bacteriol. , 1999) Curator's comment: [PMID: 7828855](1994) daunorubicin (DNR)-doxorubicin (DXR) PKSを含む領域9ORFsの同定論文。 配列解析からの機能推定 dpsD: propionyl-CoA acyltransferase dps genesの異種性発現、産物確認もあり。 dpsF-C + dpsGがaklanonic acid生合成に必要な遺伝子。 dpsDは必要ない、またはホストであるS.lividansの遺伝子が代償している。 --- [PMID: 10419974](1999) dpsCDを含まないとstarter unitがacetateの化合物しかできない。 DnrG and DpsABEFG + purified DpsCで、starterがpropionyl-CoAのUMW5を産生できる。 DpsDに関しては、内在性の酵素が代替している可能性あり。 DpsCは、aklanonic acidの最初の5C unitを合成するために、DpsG and DpsDと、またはDpsG, DpsD, and DpsABと一緒にKS IIIとして機能するかもしれない。 Related Reference ACC Q55226 NITE Dauno_00190 PmId PMID 11162232: The product of dpsC confers starter unit fidelity upon the daunorubicin polyketide synthase of Streptomyces sp. strain C5. (Metab Eng. , 2001) Curator's comment: Blast 2nd, id89%, 1e-165 Streptomyces sp.(strain C5)_dauA Acyltransferase このentryはdpsDに相当。 abstract: dpsABCDEFG + dauGI をS.lividansで異種性発現すると、DNR生合成中間体であるaklanonic acid形成。 これからdpsCを削除すると、acetyl-CoA starter unit由来desmethylaklanonic acidと、propionyl-CoA由来aklanonic acidの両方を産生(比率は6:4)。 このようにDpsCがないとstarterとしてpropionyl-CoAの選択性が弱くなることから、DpsCをpropionyl starter unit "fidelity factor"と呼ぶことを提唱している。 Streptomyces sp. strain C5のdpsCD deletion mutantはDNR産生可能。 でもa
- dnrC (Adria_00310, L35560 32710-31850, -): aklanonic acid O-methyltransferase. 3.2 modification methylation; EC 2.1.1.-
  note: ORF5
  PMID 7828855: Characterization of the Streptomyces peucetius ATCC 29050 genes encoding doxorubicin polyketide synthase. (Gene. , 1994) PMID 7601857: Functional characterization and transcriptional analysis of a gene cluster governing early and late steps in daunorubicin biosynthesis in Streptomyces peucetius. (J Bacteriol. , 1995) Curator's comment: [PMID: 7828855](1994) daunorubicin (DNR)-doxorubicin (DXR) PKSを含む領域9ORFsの同定論文。 ORF5については配列解析のみ。 ORF5にはっきりと提唱された機能なし。 --- [PMID: 7601857](1995) ORF5=dnrC Streptomyces lividans TK24にpWHM918 (carrying dnrC)導入。 この株はaklanonic acid → aklanonic acid methylester(AAME)の変換ができる。 この変換でできた産物をdpsB(-)mutantに加えると、RHOへ変換可能。よって正しい中間体。 これらの演繹は、相同なStreptomyces sp. strain C5 dauC geneの機能と完全に一致する。 Related Reference ACC Q55214 NITE Dauno_00080 PmId PMID 7836284: Analysis of clustered genes encoding both early and late steps in daunomycin biosynthesis by Streptomyces sp. strain C5. (J Bacteriol. , 1995) Curator's comment: Blast 2nd, id94%, 1e-110 Streptomyces sp.(strain C5)_dauC Aklanonic acid methyltransferase dauCは、Streptomyces sp. strain C5のdauC-blocked mutantsを相補し、vitroでmutant strainにaklanonic acid methyltransferase活性を回復し、vitroでStreptomyces lividansにaklanonic acid methyltransferase活性を与える。
- dnrD (Adria_00320, L40425 32894-33331, +): aklanonic acid methyl ester cyclase. 4th ring; 3.4 other modification
  note: putative
  PMID 7601857: Functional characterization and transcriptional analysis of a gene cluster governing early and late steps in daunorubicin biosynthesis in Streptomyces peucetius. (J Bacteriol. , 1995) PMID 10200167: DnrD cyclase involved in the biosynthesis of doxorubicin: purification and characterization of the recombinant enzyme. (Biochemistry. , 1999) Curator's comment: [PMID: 7601857](1995) pWHM917(carrying dnrD)を含むdnrI::aphII strain(WMH1445)は、 aklanonic acid methylester(AAME) → aklaviketoneの変換ができる。 この変換でできた産物をdpsB(-)mutantに加えると、RHOへ変換可能。よって正しい中間体。 これらの演繹は、相同なStreptomyces sp. strain C5 dauD geneの機能と完全に一致する。 DnrDはDauDより16aa短い。 -- 同じ著者らの続報 [PMID: 10200167](1999) abstract Streptomyces peucetius dnrDの変異は、AAME → aklaviketone への環化をブロックする。 さらに調査するためdnrDをE.coliで過剰発現、タンパク精製、特徴づけ。 DnrDはたぶん分子内aldol縮合メカニズムを介して、AAME → aklaviketone への変換を触媒することを示した。 Related Reference ACC Q55215 NITE Dauno_00090 PmId PMID 7836284: Analysis of clustered genes encoding both early and late steps in daunomycin biosynthesis by Streptomyces sp. strain C5. (J Bacteriol. , 1995) Curator's comment: Blast 2nd, id97%, 4e-75 Streptomyces sp.(strain C5)_dauD DauD protein [DoBISCUIT]aklanonic acid methyl ester cyclase aklanonic acid methyl ester(AAME)を蓄積するdauD dauE double mutantで、dauDが(dauE mutant株によって蓄積される)maggiemycin産生を回復する。 S.lividans TK24に導入されたとき、dauDは異種性ホストで実質的なAAME cyclase活性を与えた。 AAME clyclase活性はpH 7.5 and pH 6.0 のどちらでも観察されたので、活性のための最適pHは幅広いことが示唆される。
- dnrK (Adria_00330, L40425 33377-34447, +): C-4 O-methyltransferase. 3.2 modification methylation; EC 2.1.1.-
  PMID 8509343: Cloning and sequencing of a gene encoding carminomycin 4-O-methyltransferase from Streptomyces peucetius and its expression in Escherichia coli. (J Bacteriol. , 1993) PMID 7601857: Functional characterization and transcriptional analysis of a gene cluster governing early and late steps in daunorubicin biosynthesis in Streptomyces peucetius. (J Bacteriol. , 1995) PMID 15273252: Crystal structure of a ternary complex of DnrK, a methyltransferase in daunorubicin biosynthesis, with bound products. (J Biol Chem. , 2004) Curator's comment: [PMID: 8509343](1993) E.coli、S.lividansで発現、精製したDnrKのcarminomycin 4-O-methyltransferase活性確認あり。 cofactor SAMのbinding site保存あり。 --- [PMID: 7601857](1995) PMID: 8509343ではD184A変異でDnrK活性を完全になくしたが、 dnrK geneのin-frame insertion mutationによるmutantはRHOを蓄積し、carminomycinを蓄積しない。 dnrKで補完されdaunorubicin (DNR)産生を回復するのでdnrKのみが不活化されている。 carminomycin不在は急速な分解のせいではないことも確認している(data not shown)。 この結果はDnrKの2つめの知られていない機能を反映するのかもしれない。 --- [PMID: 15273252](2004) 結晶構造解析。 Related Reference ACC Q55216 NITE Dauno_00100 PmId PMID 7836284: Analysis of clustered genes encoding both early and late steps in daunomycin biosynthesis by Streptomyces sp. strain C5. (J Bacteriol. , 1995) PMID 9098063: In vivo and in vitro bioconversion of epsilon-rhodomycinone glycoside to doxorubicin: functions of DauP, DauK, and DoxA. (J Bacteriol. , 1997) Curator's comment: Blast 2nd, id97%, 0.0 Streptomyces sp.(strain C5)_dauK Carminomycin 4-O-methyltransferase --- [PMID: 7836284](1995) S
- dnrP (Adria_00340, L40425 34478-35374, +): putative rhodomycin D esterase. 3.4 other modification
  note: putative
  PMID 7601857: Functional characterization and transcriptional analysis of a gene cluster governing early and late steps in daunorubicin biosynthesis in Streptomyces peucetius. (J Bacteriol. , 1995) Curator's comment: DnrPはesterasesに相同性があり、 10-carbomethoxy-13-deoxycarminomycin → 10-carboxy-13-deoxycarminomycin への変換を触媒するかもしれない。 dnrP単独の不活化mutant作成はできていない。 dnrKへのaphII gene insertによりdnrKPQSが不活化されていると示唆されるWMH1536 strainでの相補による産物解析から、消去法でDnrPは最初のglycosylateされた中間体の合成の後に働くと結論付けている。これが上記の反応。 Related Reference ACC Q55217 NITE Dauno_00110 PmId PMID 9098063: In vivo and in vitro bioconversion of epsilon-rhodomycinone glycoside to doxorubicin: functions of DauP, DauK, and DoxA. (J Bacteriol. , 1997) Curator's comment: Blast 2nd, id95%, 1e-160 Streptomyces sp.(strain C5)_dauP Esterase [DoBISCUIT]rhodomycin D esterase dauP: rhodomycin D esterase rhodomycin D → 10-carboxy-13-deoxycarminomycin 続いて10-carboxy-13-deoxycarminomycin → 13-deoxycarminomycinが自発的に起こり、carbomethoxy基の除去をする。 dauP発現株で変換を確認。 4-O-methylrhodomycin D → 10-carboxy-13-deoxydaunorubicinの変換も見ている。
- dnrQ (Adria_00350, L47164 35417-36733, +): putative glycosyltransferase helper protein. daunosamine; 2.3 modification addition of sugar moiety
  PMID 7592454: Cloning and characterization of the Streptomyces peucetius dnrQS genes encoding a daunosamine biosynthesis enzyme and a glycosyl transferase involved in daunorubicin biosynthesis. (J Bacteriol. , 1995) PMID 17049185: Functional analysis of desVIII homologues involved in glycosylation of macrolide antibiotics by interspecies complementation. (Gene. , 2007) Curator's comment: [PMID: 7592454](1995) dnrQSの配列解析とdnrQ不活化・相補実験。 dnrQ::aphII mutantはRHOを産生するが、DNRを産生できない。 よってdnrQはdaunosemine生合成に必要、と言っている。 --- [PMID: 17049185](2007) abstract glycosyltransferase補助タンパクをコードするStreptomyces venezuelae ATCC 15439のdesVIII. このdesVIIIを不活化したmutantをdnrQで相補すると、desVIIIによる自己相補の26%まで回復する。 よってdnrQには類似機能が示唆される。 Related Reference ACC Q9L4U5 NITE Acla_00220 PmId PMID 15911373: AknT is an activating protein for the glycosyltransferase AknS in L-aminodeoxysugar transfer to the aglycone of aclacinomycin A. (Chem Biol. , 2005) PMID 17685523: Characterization of rhodosaminyl transfer by the AknS/AknT glycosylation complex and its use in reconstituting the biosynthetic pathway of aclacinomycin A. (J Am Chem Soc. , 2007) Curator's comment: BLAST id40% Streptomyces galilaeus_aknT AknT [DoBISCUIT]glycosyltransferase helper protein --- [PMID: 15911373](2005) AknKの実験に基づき代替基質として2-deoxyfucoseを用いたAknS/Tの実験。 AknS単独でも活性はあるが、AknTがないと活性は低い。 --- [PMID: 17685523](2007) dTDP-L-rhodosamineがAknS/AknTの自然な基質であることを確認。 これまでに代替基質として使用されていたdTDP-2-deoxyfucoseより100倍、dTDP-daunosamineより1000倍速いKcat値を示す。 partner protein AknTは、L-
- dnrS (Adria_00360, L47164 36752-38047, +): putative glycosyltransferase. daunosamine; 2.3 modification addition of sugar moiety
  PMID 7592454: Cloning and characterization of the Streptomyces peucetius dnrQS genes encoding a daunosamine biosynthesis enzyme and a glycosyl transferase involved in daunorubicin biosynthesis. (J Bacteriol. , 1995) Curator's comment: dnrQSの配列解析とdnrQ不活化・相補実験。 dnrSについては配列解析のみ。 Related Reference ACC Q2PZR4 NITE Cosmo_00120 PmId PMID 16810496: Insights in the glycosylation steps during biosynthesis of the antitumor anthracycline cosmomycin: characterization of two glycosyltransferase genes. (Appl Microbiol Biotechnol. , 2006) Curator's comment: BLAST id61% Streptomyces olindensis_cosG CosG cosG mutantはL-rhodosamineの代わりにL-rhodinoseを持った化合物を産生。 よってCosGはL-rhodosamineのtransferを担う。 L-rhodosamineと同じ位置にL-rhodinoseを配置するのは、CosGが存在するときも含め、CosTのようなGTase helper proteinが補助的に働いて位置を決めているのかもしれない。 ACC Q9L4U6 NITE Acla_00210 PmId PMID 15911373: AknT is an activating protein for the glycosyltransferase AknS in L-aminodeoxysugar transfer to the aglycone of aclacinomycin A. (Chem Biol. , 2005) PMID 17685523: Characterization of rhodosaminyl transfer by the AknS/AknT glycosylation complex and its use in reconstituting the biosynthetic pathway of aclacinomycin A. (J Am Chem Soc. , 2007) Curator's comment: BLAST id52% Streptomyces galilaeus_aknS Putative glycosyl transferase [DoBISCUIT]L-rhodosamine glycosyltransferase -- [PMID: 15911373](2005) AknKの実験に基づき代替基質として2-deoxyfucoseを用いたAknS/Tの実験。 AknS単独でも活性はあるが、AknTがないと活性は低い。 -- [PMID: 17685523](2007) dTDP-L-rhodosamineがAknS/AknTの自然な基質であることを確認。 これまでに代替基質として使用さ
- drrC (Adria_00370, L76359 41213-38919, -): UvrA-like protein. 4.4 resistance

PKS Type: TypeII
Starter Unit: propionyl-CoA
Chain Length: 10
Sugar Unit: L-daunosamine
Classification: Anthracycline
Activity: Antitumor
Composition: C27H29NO11, Doxorubicin

References
Regulation of secondary metabolism in Streptomyces spp. and overproduction of daunorubicin in Streptomyces peucetius. Stutzman-Engwall KJ, Otten SL, Hutchinson CR. J Bacteriol. 174 (1992) 144-54, PMID 1729206
A bacterial analog of the mdr gene of mammalian tumor cells is present in Streptomyces peucetius, the producer of daunorubicin and doxorubicin. Guilfoile PG, Hutchinson CR. Proc Natl Acad Sci U S A. 88 (1991) 8553-7, PMID 1924314
Cloning and characterization of the Streptomyces peucetius dnrQS genes encoding a daunosamine biosynthesis enzyme and a glycosyl transferase involved in daunorubicin biosynthesis. Otten SL, Liu X, Ferguson J, Hutchinson CR. J Bacteriol. 177 (1995) 6688-92, PMID 7592454
Functional characterization and transcriptional analysis of a gene cluster governing early and late steps in daunorubicin biosynthesis in Streptomyces peucetius. Madduri K, Hutchinson CR. J Bacteriol. 177 (1995) 3879-84, PMID 7601857
Streptomyces peucetius daunorubicin biosynthesis gene, dnrF: sequence and heterologous expression. Filippini S, Solinas MM, Breme U, Schluter MB, Gabellini D, Biamonti G, Colombo AL, Garofano L. Microbiology. 141 ( Pt 4) (1995) 1007-16, PMID 7773378
Characterization of the Streptomyces peucetius ATCC 29050 genes encoding doxorubicin polyketide synthase. Grimm A, Madduri K, Ali A, Hutchinson CR. Gene. 151 (1994) 1-10, PMID 7828855
Functional characterization and transcriptional analysis of the dnrR1 locus, which controls daunorubicin biosynthesis in Streptomyces peucetius. Madduri K, Hutchinson CR. J Bacteriol. 177 (1995) 1208-15, PMID 7868593
Regulation of daunorubicin production in Streptomyces peucetius by the dnrR2 locus. Otten SL, Ferguson J, Hutchinson CR. J Bacteriol. 177 (1995) 1216-24, PMID 7868594
Cloning and sequencing of a gene encoding carminomycin 4-O-methyltransferase from Streptomyces peucetius and its expression in Escherichia coli. Madduri K, Torti F, Colombo AL, Hutchinson CR. J Bacteriol. 175 (1993) 3900-4, PMID 8509343
The Streptomyces peucetius drrC gene encodes a UvrA-like protein involved in daunorubicin resistance and production. Lomovskaya N, Hong SK, Kim SU, Fonstein L, Furuya K, Hutchinson RC. J Bacteriol. 178 (1996) 3238-45, PMID 8655504
The DnrN protein of Streptomyces peucetius, a pseudo-response regulator, is a DNA-binding protein involved in the regulation of daunorubicin biosynthesis. Furuya K, Hutchinson CR. J Bacteriol. 178 (1996) 6310-8, PMID 8892835
The dnrM gene in Streptomyces peucetius contains a naturally occurring frameshift mutation that is suppressed by another locus outside of the daunorubicin-production gene cluster. Gallo MA, Ward J, Hutchinson CR. Microbiology. 142 ( Pt 2) (1996) 269-75, PMID 8932700
Enhanced antibiotic production by manipulation of the Streptomyces peucetius dnrH and dnmT genes involved in doxorubicin (adriamycin) biosynthesis. Scotti C, Hutchinson CR. J Bacteriol. 178 (1996) 7316-21, PMID 8955419
Purification and characterization of the DNA-binding protein DnrI, a transcriptional factor of daunorubicin biosynthesis in Streptomyces peucetius. Tang L, Grimm A, Zhang YX, Hutchinson CR. Mol Microbiol. 22 (1996) 801-13, PMID 8971703
Expression and characterization of DrrA and DrrB proteins of Streptomyces peucetius in Escherichia coli: DrrA is an ATP binding protein. Kaur P. J Bacteriol. 179 (1997) 569-75, PMID 9006006
Cloning and characterization of the Streptomyces peucetius dnmZUV genes encoding three enzymes required for biosynthesis of the daunorubicin precursor thymidine diphospho-L-daunosamine. Otten SL, Gallo MA, Madduri K, Liu X, Hutchinson CR. J Bacteriol. 179 (1997) 4446-50, PMID 9209071
Iterative type II polyketide synthases, cyclases and ketoreductases exhibit context-dependent behavior in the biosynthesis of linear and angular decapolyketides. Meurer G, Gerlitz M, Wendt-Pienkowski E, Vining LC, Rohr J, Hutchinson CR. Chem Biol. 4 (1997) 433-43, PMID 9224566
Production of the antitumor drug epirubicin (4'-epidoxorubicin) and its precursor by a genetically engineered strain of Streptomyces peucetius. Madduri K, Kennedy J, Rivola G, Inventi-Solari A, Filippini S, Zanuso G, Colombo AL, Gewain KM, Occi JL, MacNeil DJ, Hutchinson CR. Nat Biotechnol. 16 (1998) 69-74, PMID 9447597
The Streptomyces peucetius dpsY and dnrX genes govern early and late steps of daunorubicin and doxorubicin biosynthesis. Lomovskaya N, Doi-Katayama Y, Filippini S, Nastro C, Fonstein L, Gallo M, Colombo AL, Hutchinson CR. J Bacteriol. 180 (1998) 2379-86, PMID 9573189
The DrrC protein of Streptomyces peucetius, a UvrA-like protein, is a DNA-binding protein whose gene is induced by daunorubicin. Furuya K, Hutchinson CR. FEMS Microbiol Lett. 168 (1998) 243-9, PMID 9835035
Doxorubicin overproduction in Streptomyces peucetius: cloning and characterization of the dnrU ketoreductase and dnrV genes and the doxA cytochrome P-450 hydroxylase gene. Lomovskaya N, Otten SL, Doi-Katayama Y, Fonstein L, Liu XC, Takatsu T, Inventi-Solari A, Filippini S, Torti F, Colombo AL, Hutchinson CR. J Bacteriol. 181 (1999) 305-18, PMID 9864344
DnrD cyclase involved in the biosynthesis of doxorubicin: purification and characterization of the recombinant enzyme. Kendrew SG, Katayama K, Deutsch E, Madduri K, Hutchinson CR. Biochemistry. 38 (1999) 4794-9, PMID 10200167
The Streptomyces peucetius dpsC gene determines the choice of starter unit in biosynthesis of the daunorubicin polyketide. Bao W, Sheldon PJ, Wendt-Pienkowski E, Hutchinson CR. J Bacteriol. 181 (1999) 4690-5, PMID 10419974
Purification and properties of the Streptomyces peucetius DpsC beta-ketoacyl:acyl carrier protein synthase III that specifies the propionate-starter unit for type II polyketide biosynthesis. Bao W, Sheldon PJ, Hutchinson CR. Biochemistry. 38 (1999) 9752-7, PMID 10423255
A two-plasmid system for the glycosylation of polyketide antibiotics: bioconversion of epsilon-rhodomycinone to rhodomycin D. Olano C, Lomovskaya N, Fonstein L, Roll JT, Hutchinson CR. Chem Biol. 6 (1